4-aminobutyrate (GABA) shunt in an organism that the file does not name
Subsystem of OptFlux repository model iMA871, a genome-scale metabolic model of an organism that the file does not name. It holds 3 reactions and 7 genes.

reaction | equation | compartment | EC | gene rule | PMID
84: Succinate-semialdehyde dehydrogenase (NAD(P)+) | NAD(+)_C21H27N7O14P2 + H2O_H2O + Succinate-semialdehyde → Succinate_C4H6O4 + NADH_C21H29N7O14P2 | mitochondria | 1.2.1.16 | (g56305 or g57046) or g56568 | -
83: 4-Aminobutyrate transaminase | 4-Aminobutanoate + 2-Oxoglutarate_C5H6O5 → L-Glutamate_C5H9NO4 + Succinate-semialdehyde | mitochondria | 2.6.1.19 | g57265 | -
82: Glutamate decarboxylase | L-Glutamate_C5H9NO4 → 4-Aminobutanoate + CO2_CO2 | mitochondria | 4.1.1.15 | (g173821 or g52600) or g210245 | -

Genes: g56305, g57046, g56568, g57265, g173821, g52600, g210245